Organism: Homo sapiens

Receptors in cell-cell communication lists:
- MMP2 (72 kDa type IV collagenase): listed by NicheNet v2

Ligand: MMP25
Protein name: Matrix metalloproteinase-25